Causal activity model. Organism: Danio rerio.

1. activity of dot1l [PMID 21103407]
   is causally upstream of or within step 2 (canonical Wnt signaling pathway) [PMID 21103407]
2. canonical Wnt signaling pathway
   part of: cellular homeostasis (occurs in intestinal bulb) [PMID 21103407]
3. activity of mllt10 [PMID 21103407]
   is causally upstream of or within step 4 (canonical Wnt signaling pathway) [PMID 21103407]
4. canonical Wnt signaling pathway
   part of: cellular homeostasis (occurs in intestinal bulb) [PMID 21103407]

Gene products: dot1l, mllt10

Model: ZDB-PUB-101201-12